alas2 (ZFIN:ZDB-GENE-001229-1)
Organism: Danio rerio
Type: Gene Ontology causal activity model

Annotated activities:
- alas2 acts causally upstream of or within erythrocyte development [PMID 25957689]
- alas2 acts causally upstream of or within hemoglobin metabolic process [PMID 23615448]
- alas2 acts causally upstream of or within heme biosynthetic process [PMID 9806542]
- alas2 acts causally upstream of or within hemoglobin biosynthetic process [PMID 26821380]
- alas2 acts causally upstream of or within embryonic hemopoiesis [PMID 9007251]